Possible Homo sapiens genes, matched automatically to the figure's text: APC, COPD, CD4, INCENP, CENPB, DSN1, CENPC, NSL1, MIS12, NDC80, MADD, CDC20

Caption: MetaCore pathway analysis of the coexpression gene network of proteasome 20S subunit alpha 5 (PSMA5) in breast cancer patients. We used the MetaCore platform to analyze genes coexpressed with PSMA5 from the associated METABRIC and TCGA datasets, and downstream pathway analyses revealed that “Cell cycle_The metaphase checkpoint” participates in breast cancer development.
Paper: Prognostic and Genomic Analysis of Proteasome 20S Subunit Alpha (PSMA) Family Members in Breast Cancer. Chung-Chieh Chiao, et al. Diagnostics (Basel). 2021 Dec;11(12):2220. PMC8699889, F9
Pathway figure: Prognostic and Genomic Analysis of Proteasome 20S Subunit Alpha (PSMA) Family Members in Breast Cancer
